Data on one enzyme class from the literature (BRENDA) (part 3 of 6)
Reaction: Hydrolysis of -Arg-/-, -Lys-/- bonds in oligopeptides, even when P1' residue is proline
Substrates and products in Trypanosoma cruzi: 2-aminobenzoyl-ALGRGAGQ-N-(2,4-dinitrophenyl)ethylenediamine + H2O -> 2-aminobenzoyl-ALGR + GAGQ-N-(2,4-dinitrophenyl)ethylenediamine [Hemerly 2003]; 2-aminobenzoyl-AMGRGAGQ-N-(2,4-dinitrophenyl)ethylenediamine + H2O -> 2-aminobenzoyl-AMGR + GAGQ-N-(2,4-dinitrophenyl)ethylenediamine [Hemerly 2003]; 2-aminobenzoyl-AMRRTISQ-N-(2,4-dinitrophenyl)ethylenediamine + H2O -> ? [Hemerly 2003]; 2-aminobenzoyl-ANGRGAGQ-N-(2,4-dinitrophenyl)ethylenediamine + H2O -> 2-aminobenzoyl-ANGR + GAGQ-N-(2,4-dinitrophenyl)ethylenediamine [Hemerly 2003]; 2-aminobenzoyl-APGRGAGQ-N-(2,4-dinitrophenyl)ethylenediamine + H2O -> 2-aminobenzoyl-APGR + GAGQ-N-(2,4-dinitrophenyl)ethylenediamine [Hemerly 2003]; 2-aminobenzoyl-AQGRGAGQ-N-(2,4-dinitrophenyl)ethylenediamine + H2O -> 2-aminobenzoyl-AQGR + GAGQ-N-(2,4-dinitrophenyl)ethylenediamine [Hemerly 2003]; 2-aminobenzoyl-ASGRGAGQ-N-(2,4-dinitrophenyl)ethylenediamine + H2O -> 2-aminobenzoyl-ASGR + GAGQ-N-(2,4-dinitrophenyl)ethylenediamine [Hemerly 2003]; 2-aminobenzoyl-ATGRGAGQ-N-(2,4-dinitrophenyl)ethylenediamine + H2O -> 2-aminobenzoyl-ATGR + GAGQ-N-(2,4-dinitrophenyl)ethylenediamine [Hemerly 2003]; 2-aminobenzoyl-AVGRGAGQ-N-(2,4-dinitrophenyl)ethylenediamine + H2O -> 2-aminobenzoyl-AVGR + GAGQ-N-(2,4-dinitrophenyl)ethylenediamine [Hemerly 2003]; 2-aminobenzoyl-AYGRGAGQ-N-(2,4-dinitrophenyl)ethylenediamine + H2O -> 2-aminobenzoyl-AYGR + GAGQ-N-(2,4-dinitrophenyl)ethylenediamine [Hemerly 2003]; 2-aminobenzoyl-FRQ-N-(2,4-dinitrophenyl)ethylenediamine + H2O -> ? [Hemerly 2003]; 2-aminobenzoyl-FRSSR-N-(2,4-dinitrophenyl)ethylenediamine + H2O -> 2-aminobenzoyl-Phe-Arg + Ser-Ser-Arg-N-(2,4-dinitrophenyl)ethylenediamine [Hemerly 2003]; 2-aminobenzoyl-GFSPFRSSRIGIKEEQ-N-(2,4-dinitrophenyl)ethylenediamine + H2O -> 2-aminobenzoyl-GFSPFR + SSRIGIKEEQ-N-(2,4-dinitrophenyl)ethylenediamine [Hemerly 2003]; 2-aminobenzoyl-GFSPFRSSRQ-N-(2,4-dinitrophenyl)ethylenediamine + H2O -> ? [Hemerly 2003]; 2-aminobenzoyl-LGMISLMKRPQ-N-(2,4-dinitrophenyl)ethylenediamine + H2O -> 2-aminobenzoyl-LGMISLMK + Arg-Pro-Gln-N-(2,4-dinitrophenyl)ethylenediamine [Hemerly 2003]; 2-aminobenzoyl-MISLMKRPQ-N-(2,4-dinitrophenyl)ethylenediamine + H2O -> 2-aminobenzoyl-MISLMK + Arg-Pro-Gln-N-(2,4-dinitrophenyl)ethylenediamine [Hemerly 2003]; 2-aminobenzoyl-RPPGFSPFRQ-N-(2,4-dinitrophenyl)ethylenediamine + H2O -> 2-aminobenzoyl-RPPGFSPFR + Gln-N-(2,4-dinitrophenyl)ethylenediamine [Hemerly 2003]; 2-aminobenzoyl-RPPGFSPFRSSRQ-N-(2,4-dinitrophenyl)ethylenediamine + H2O -> 2-aminobenzoyl-RPPGFSPFR + Ser-Ser-Arg-Gln-N-(2,4-dinitrophenyl)ethylenediamine [Hemerly 2003]
Substrates and products in Trypanosoma cruzi: benzyloxycarbonyl-Arg-Arg-7-amido-4-methylcoumarin + H2O -> ? [Hemerly 2003]; benzyloxycarbonyl-Phe-Arg-7-amido-4-methylcoumarin + H2O -> benzyloxycarbonyl-Phe-Arg + 7-amino-4-methylcoumarin [Hemerly 2003]; no hydrolysis of 2-aminobenzoyl acid-LGMISLMKRPPGFSPFRSSRI-NH2-N-(2,4-dinitrophenyl)ethylenediamine [Hemerly 2003]; benzyloxycarbonyl-Gly-Gly-Arg-7-amido-4-methylcoumarin + H2O -> benzyloxycarbonyl-Gly-Gly-Arg + 7-amino-4-methylcoumarin [Motta 2012]
Inhibitors (-) in Trypanosoma cruzi: dithiothreitol is not inhibitoryup to 40 mM [Motta 2012]; NaCl (loss of almost 50 and 70% of its activity in the presence of 0.2 and 1.0 M NaCl, respectively. Presence of NaCl does not disrupt the dimeric structure) [Motta 2012]
KM in Trypanosoma cruzi: 0.0003 mM for 2-aminobenzoyl-AGGRIAGQ-N-(2,4-dinitrophenyl)ethylenediamine (pH 8.0, 37°C) [Hemerly 2003]; 0.0004 mM for 2-aminobenzoyl-AGSRGAGQ-N-(2,4-dinitrophenyl)ethylenediamine (pH 8.0, 37°C) [Hemerly 2003]; 0.0006 mM for 2-aminobenzoyl-AGGRYAGQ-N-(2,4-dinitrophenyl)ethylenediamine (pH 8.0, 37°C) [Hemerly 2003]; 0.0007 mM for 2-aminobenzoyl-AGGRQAGQ-N-(2,4-dinitrophenyl)ethylenediamine (pH 8.0, 37°C) [Hemerly 2003]; 0.0009 mM for 2-aminobenzoyl-AGGRTAGQ-N-(2,4-dinitrophenyl)ethylenediamine (pH 8.0, 37°C) [Hemerly 2003]; 0.0012 mM for 2-aminobenzoyl-AGGRSAGQ-N-(2,4-dinitrophenyl)ethylenediamine (pH 8.0, 37°C) [Hemerly 2003]; 0.0013 mM for 2-aminobenzoyl-AGGRNAGQ-N-(2,4-dinitrophenyl)ethylenediamine (pH 8.0, 37°C) [Hemerly 2003]; 0.0013 mM for 2-aminobenzoyl-AGGRLAGQ-N-(2,4-dinitrophenyl)ethylenediamine (pH 8.0, 37°C) [Hemerly 2003]; 0.0014 mM for 2-aminobenzoyl-AGGRVAGQ-N-(2,4-dinitrophenyl)ethylenediamine (pH 8.0, 37°C) [Hemerly 2003]; 0.0017 mM for 2-aminobenzoyl-AGGRHAGQ-N-(2,4-dinitrophenyl)ethylenediamine (pH 8.0, 37°C) [Hemerly 2003]; 0.0018 mM for 2-aminobenzoyl-AGKRGAGQ-N-(2,4-dinitrophenyl)ethylenediamine (pH 8.0, 37°C) [Hemerly 2003]; 0.0019 mM for 2-aminobenzoyl-APGRGAGQ-N-(2,4-dinitrophenyl)ethylenediamine (pH 8.0, 37°C) [Hemerly 2003]; 0.0024 mM for 2-aminobenzoyl-AQGRGAGQ-N-(2,4-dinitrophenyl)ethylenediamine (pH 8.0, 37°C) [Hemerly 2003]; 0.0026 mM for 2-aminobenzoyl-ALGRGAGQ-N-(2,4-dinitrophenyl)ethylenediamine (pH 8.0, 37°C) [Hemerly 2003]; 0.0027 mM for 2-aminobenzoyl-AGGRFAGQ-N-(2,4-dinitrophenyl)ethylenediamine (pH 8.0, 37°C) [Hemerly 2003]; 0.0028 mM for 2-aminobenzoyl-AGGRGHGQ-N-(2,4-dinitrophenyl)ethylenediamine (pH 8.0, 37°C) [Hemerly 2003]; 0.0029 mM for 2-aminobenzoyl-AGMRGAGQ-N-(2,4-dinitrophenyl)ethylenediamine (pH 8.0, 37°C) [Hemerly 2003]; 0.003 mM for 2-aminobenzoyl-AGGRGAMQ-N-(2,4-dinitrophenyl)ethylenediamine (pH 8.0, 37°C) [Hemerly 2003]; 0.003 mM for 2-aminobenzoyl-AYGRGAGQ-N-(2,4-dinitrophenyl)ethylenediamine (pH 8.0, 37°C) [Hemerly 2003]; 0.0031 mM for 2-aminobenzoyl-AGFRGAGQ-N-(2,4-dinitrophenyl)ethylenediamine (pH 8.0, 37°C) [Hemerly 2003]; 0.0032 mM for 2-aminobenzoyl-AGGRGIGQ-N-(2,4-dinitrophenyl)ethylenediamine (pH 8.0, 37°C) [Hemerly 2003]; 0.0034 mM for 2-aminobenzoyl-AFGRGAGQ-N-(2,4-dinitrophenyl)ethylenediamine (pH 8.0, 37°C) [Hemerly 2003]; 0.0035 mM for 2-aminobenzoyl-AHGRGAGQ-N-(2,4-dinitrophenyl)ethylenediamine (pH 8.0, 37°C) [Hemerly 2003]; 0.0037 mM for 2-aminobenzoyl-AGGRGAHQ-N-(2,4-dinitrophenyl)ethylenediamine (pH 8.0, 37°C) [Hemerly 2003]
KM in Trypanosoma cruzi: 0.0037 mM for 2-aminobenzoyl-AGGRGSGQ-N-(2,4-dinitrophenyl)ethylenediamine (pH 8.0, 37°C) [Hemerly 2003]; 0.0039 mM for 2-aminobenzoyl-AGVRGAGQ-N-(2,4-dinitrophenyl)ethylenediamine (pH 8.0, 37°C) [Hemerly 2003]; 0.0039 mM for 2-aminobenzoyl-AGGRGYGQ-N-(2,4-dinitrophenyl)ethylenediamine (pH 8.0, 37°C) [Hemerly 2003]; 0.0044 mM for 2-aminobenzoyl-AIGRGAGQ-N-(2,4-dinitrophenyl)ethylenediamine (pH 8.0, 37°C) [Hemerly 2003]; 0.0045 mM for 2-aminobenzoyl-AGGRDAGQ-N-(2,4-dinitrophenyl)ethylenediamine (pH 8.0, 37°C) [Hemerly 2003]; 0.0048 mM for 2-aminobenzoyl-AGGRGAQQ-N-(2,4-dinitrophenyl)ethylenediamine (pH 8.0, 37°C) [Hemerly 2003]; 0.0059 mM for 2-aminobenzoyl-AMGRGAGQ-N-(2,4-dinitrophenyl)ethylenediamine (pH 8.0, 37°C) [Hemerly 2003]; 0.0059 mM for 2-aminobenzoyl-AGQRGAGQ-N-(2,4-dinitrophenyl)ethylenediamine (pH 8.0, 37°C) [Hemerly 2003]; 0.006 mM for 2-aminobenzoyl-AGGRGATQ-N-(2,4-dinitrophenyl)ethylenediamine (pH 8.0, 37°C) [Hemerly 2003]; 0.0062 mM for 2-aminobenzoyl-AGGRGAFQ-N-(2,4-dinitrophenyl)ethylenediamine (pH 8.0, 37°C) [Hemerly 2003]; 0.0062 mM for 2-aminobenzoyl-AGGRGGGQ-N-(2,4-dinitrophenyl)ethylenediamine (pH 8.0, 37°C) [Hemerly 2003]; 0.0063 mM for 2-aminobenzoyl-AGHRGAGQ-N-(2,4-dinitrophenyl)ethylenediamine (pH 8.0, 37°C) [Hemerly 2003]; 0.0065 mM for 2-aminobenzoyl-AGGREAGQ-N-(2,4-dinitrophenyl)ethylenediamine (pH 8.0, 37°C) [Hemerly 2003]; 0.0072 mM for 2-aminobenzoyl-AGGRGAPQ-N-(2,4-dinitrophenyl)ethylenediamine (pH 8.0, 37°C) [Hemerly 2003]; 0.0072 mM for 2-aminobenzoyl-AGGRGAGQ-N-(2,4-dinitrophenyl)ethylenediamine (pH 8.0, 37°C) [Hemerly 2003]; 0.0073 mM for 2-aminobenzoyl-AGGRGALQ-N-(2,4-dinitrophenyl)ethylenediamine (pH 8.0, 37°C) [Hemerly 2003]; 0.0074 mM for 2-aminobenzoyl-ASGRGAGQ-N-(2,4-dinitrophenyl)ethylenediamine (pH 8.0, 37°C) [Hemerly 2003]; 0.0075 mM for 2-aminobenzoyl-AGTRGAGQ-N-(2,4-dinitrophenyl)ethylenediamine (pH 8.0, 37°C) [Hemerly 2003]; 0.0077 mM for 2-aminobenzoyl-AGLRGAGQ-N-(2,4-dinitrophenyl)ethylenediamine (pH 8.0, 37°C) [Hemerly 2003]; 0.0082 mM for 2-aminobenzoyl-ATGRGAGQ-N-(2,4-dinitrophenyl)ethylenediamine (pH 8.0, 37°C) [Hemerly 2003]; 0.0083 mM for 2-aminobenzoyl-AGGRMAGQ-N-(2,4-dinitrophenyl)ethylenediamine (pH 8.0, 37°C) [Hemerly 2003]; 0.0092 mM for 2-aminobenzoyl-AGGRGNGQ-N-(2,4-dinitrophenyl)ethylenediamine (pH 8.0, 37°C) [Hemerly 2003]; 0.0098 mM for 2-aminobenzoyl-AGGRGPGQ-N-(2,4-dinitrophenyl)ethylenediamine (pH 8.0, 37°C) [Hemerly 2003]; 0.01 mM for 2-aminobenzoyl-AGIRGAGQ-N-(2,4-dinitrophenyl)ethylenediamine (pH 8.0, 37°C) [Hemerly 2003]
KM in Trypanosoma cruzi: 0.01 mM for 2-aminobenzoyl-AGGRGQGQ-N-(2,4-dinitrophenyl)ethylenediamine (pH 8.0, 37°C) [Hemerly 2003]; 0.011 mM for 2-aminobenzoyl-AGGRGAYQ-N-(2,4-dinitrophenyl)ethylenediamine (pH 8.0, 37°C) [Hemerly 2003]; 0.011 mM for 2-aminobenzoyl-AGGRGAIQ-N-(2,4-dinitrophenyl)ethylenediamine (pH 8.0, 37°C) [Hemerly 2003]; 0.011 mM for 2-aminobenzoyl-AGGRGIGQ-N-(2,4-dinitrophenyl)ethylenediamine (pH 8.0, 37°C) [Hemerly 2003]; 0.012 mM for 2-aminobenzoyl-AGGRGASQ-N-(2,4-dinitrophenyl)ethylenediamine (pH 8.0, 37°C) [Hemerly 2003]; 0.012 mM for 2-aminobenzoyl-AGGRGFGQ-N-(2,4-dinitrophenyl)ethylenediamine (pH 8.0, 37°C) [Hemerly 2003]; 0.012 mM for 2-aminobenzoyl-AGGRGDGQ-N-(2,4-dinitrophenyl)ethylenediamine (pH 8.0, 37°C) [Hemerly 2003]; 0.013 mM for 2-aminobenzoyl-AGGRGAPQ-N-(2,4-dinitrophenyl)ethylenediamine (pH 8.0, 37°C) [Hemerly 2003]; 0.013 mM for 2-aminobenzoyl-AVGRGAGQ-N-(2,4-dinitrophenyl)ethylenediamine (pH 8.0, 37°C) [Hemerly 2003]; 0.013 mM for 2-aminobenzoyl-AGGRGTGQ-N-(2,4-dinitrophenyl)ethylenediamine (pH 8.0, 37°C) [Hemerly 2003]; 0.014 mM for 2-aminobenzoyl-AGYRGAGQ-N-(2,4-dinitrophenyl)ethylenediamine (pH 8.0, 37°C) [Hemerly 2003]; 0.014 mM for 2-aminobenzoyl-AGGRGGGQ-N-(2,4-dinitrophenyl)ethylenediamine (pH 8.0, 37°C) [Hemerly 2003]; 0.016 mM for 2-aminobenzoyl-AGPRGAGQ-N-(2,4-dinitrophenyl)ethylenediamine (pH 8.0, 37°C) [Hemerly 2003]; 0.018 mM for 2-aminobenzoyl-AGGRGANQ-N-(2,4-dinitrophenyl)ethylenediamine (pH 8.0, 37°C) [Hemerly 2003]; 0.02 mM for 2-aminobenzoyl-AGGRGMGQ-N-(2,4-dinitrophenyl)ethylenediamine (pH 8.0, 37°C) [Hemerly 2003]; 0.021 mM for 2-aminobenzoyl-AGGRGAVQ-N-(2,4-dinitrophenyl)ethylenediamine (pH 8.0, 37°C) [Hemerly 2003]; 0.021 mM for 2-aminobenzoyl-AGGRGAEQ-N-(2,4-dinitrophenyl)ethylenediamine (pH 8.0, 37°C) [Hemerly 2003]; 0.023 mM for 2-aminobenzoyl-AGNRGAGQ-N-(2,4-dinitrophenyl)ethylenediamine (pH 8.0, 37°C) [Hemerly 2003]; 0.024 mM for 2-aminobenzoyl-AGGRGLGQ-N-(2,4-dinitrophenyl)ethylenediamine (pH 8.0, 37°C) [Hemerly 2003]; 0.027 mM for 2-aminobenzoyl-AGGRGATQ-N-(2,4-dinitrophenyl)ethylenediamine (pH 8.0, 37°C) [Hemerly 2003]; 0.031 mM for 2-aminobenzoyl-AGGRGVGQ-N-(2,4-dinitrophenyl)ethylenediamine (pH 8.0, 37°C) [Hemerly 2003]; 0.039 mM for 2-aminobenzoyl-AEGRGAGQ-N-(2,4-dinitrophenyl)ethylenediamine (pH 8.0, 37°C) [Hemerly 2003]; 0.138 mM for 2-aminobenzoyl-AGGRGEGQ-N-(2,4-dinitrophenyl)ethylenediamine (pH 8.0, 37°C) [Hemerly 2003]
kcat in Trypanosoma cruzi: 0.6 s-1 for 2-aminobenzoyl-AGSRGAGQ-N-(2,4-dinitrophenyl)ethylenediamine (pH 8.0, 37°C) [Hemerly 2003]; 1.4 s-1 for 2-aminobenzoyl-AGVRGAGQ-N-(2,4-dinitrophenyl)ethylenediamine (pH 8.0, 37°C) [Hemerly 2003]; 1.8 s-1 for 2-aminobenzoyl-AGGRGAPQ-N-(2,4-dinitrophenyl)ethylenediamine (pH 8.0, 37°C) [Hemerly 2003]; 2.2 s-1 for 2-aminobenzoyl-APGRGAGQ-N-(2,4-dinitrophenyl)ethylenediamine (pH 8.0, 37°C) [Hemerly 2003]; 3.1 s-1 for 2-aminobenzoyl-AGGRIAGQ-N-(2,4-dinitrophenyl)ethylenediamine (pH 8.0, 37°C) [Hemerly 2003]; 3.6 s-1 for 2-aminobenzoyl-AGPRGAGQ-N-(2,4-dinitrophenyl)ethylenediamine (pH 8.0, 37°C) [Hemerly 2003]; 4.4 s-1 for 2-aminobenzoyl-AGGRGDGQ-N-(2,4-dinitrophenyl)ethylenediamine (pH 8.0, 37°C) [Hemerly 2003]; 4.8 s-1 for 2-aminobenzoyl-AGGRVAGQ-N-(2,4-dinitrophenyl)ethylenediamine (pH 8.0, 37°C) [Hemerly 2003]; 5.2 s-1 for 2-aminobenzoyl-AGGRGAGQ-N-(2,4-dinitrophenyl)ethylenediamine (pH 8.0, 37°C) [Hemerly 2003]; 5.2 s-1 for 2-aminobenzoyl-AFGRGAGQ-N-(2,4-dinitrophenyl)ethylenediamine (pH 8.0, 37°C) [Hemerly 2003]; 5.2 s-1 for 2-aminobenzoyl-AEGRGAGQ-N-(2,4-dinitrophenyl)ethylenediamine (pH 8.0, 37°C) [Hemerly 2003]; 5.6 s-1 for 2-aminobenzoyl-AGGRGPGQ-N-(2,4-dinitrophenyl)ethylenediamine (pH 8.0, 37°C) [Hemerly 2003]; 6 s-1 for 2-aminobenzoyl-AGGRLAGQ-N-(2,4-dinitrophenyl)ethylenediamine (pH 8.0, 37°C) [Hemerly 2003]; 6.5 s-1 for 2-aminobenzoyl-AGGRGAQQ-N-(2,4-dinitrophenyl)ethylenediamine (pH 8.0, 37°C) [Hemerly 2003]; 6.7 s-1 for 2-aminobenzoyl-AGGRGAEQ-N-(2,4-dinitrophenyl)ethylenediamine (pH 8.0, 37°C) [Hemerly 2003]; 6.9 s-1 for 2-aminobenzoyl-AGGRGAIQ-N-(2,4-dinitrophenyl)ethylenediamine (pH 8.0, 37°C) [Hemerly 2003]; 7.3 s-1 for 2-aminobenzoyl-AGGRGNGQ-N-(2,4-dinitrophenyl)ethylenediamine (pH 8.0, 37°C) [Hemerly 2003]; 7.8 s-1 for 2-aminobenzoyl-AGNRGAGQ-N-(2,4-dinitrophenyl)ethylenediamine (pH 8.0, 37°C) [Hemerly 2003]; 8.1 s-1 for 2-aminobenzoyl-AYGRGAGQ-N-(2,4-dinitrophenyl)ethylenediamine (pH 8.0, 37°C) [Hemerly 2003]; 9.4 s-1 for 2-aminobenzoyl-AGGRGASQ-N-(2,4-dinitrophenyl)ethylenediamine (pH 8.0, 37°C) [Hemerly 2003]; 9.7 s-1 for 2-aminobenzoyl-AGFRGAGQ-N-(2,4-dinitrophenyl)ethylenediamine (pH 8.0, 37°C) [Hemerly 2003]; 11 s-1 for 2-aminobenzoyl-AGGRTAGQ-N-(2,4-dinitrophenyl)ethylenediamine (pH 8.0, 37°C) [Hemerly 2003]; 11 s-1 for 2-aminobenzoyl-AGGRYAGQ-N-(2,4-dinitrophenyl)ethylenediamine (pH 8.0, 37°C) [Hemerly 2003]; 11 s-1 for 2-aminobenzoyl-AGGRQAGQ-N-(2,4-dinitrophenyl)ethylenediamine (pH 8.0, 37°C) [Hemerly 2003]
kcat in Trypanosoma cruzi: 11 s-1 for 2-aminobenzoyl-AGGRGGGQG-N-(2,4-dinitrophenyl)ethylenediamine (pH 8.0, 37°C) [Hemerly 2003]; 12 s-1 for 2-aminobenzoyl-AGYRGAGQ-N-(2,4-dinitrophenyl)ethylenediamine (pH 8.0, 37°C) [Hemerly 2003]; 12 s-1 for 2-aminobenzoyl-AGHRGAGQ-N-(2,4-dinitrophenyl)ethylenediamine (pH 8.0, 37°C) [Hemerly 2003]; 13 s-1 for 2-aminobenzoyl-AGIRGAGQ-N-(2,4-dinitrophenyl)ethylenediamine (pH 8.0, 37°C) [Hemerly 2003]; 13 s-1 for 2-aminobenzoyl-AQGRGAGQ-N-(2,4-dinitrophenyl)ethylenediamine (pH 8.0, 37°C) [Hemerly 2003]; 13 s-1 for 2-aminobenzoyl-AGMRGAGQ-N-(2,4-dinitrophenyl)ethylenediamine (pH 8.0, 37°C) [Hemerly 2003]; 13 s-1 for 2-aminobenzoyl-AVGRGAGQ-N-(2,4-dinitrophenyl)ethylenediamine (pH 8.0, 37°C) [Hemerly 2003]; 14 s-1 for 2-aminobenzoyl-AGGRGAHQ-N-(2,4-dinitrophenyl)ethylenediamine (pH 8.0, 37°C) [Hemerly 2003]; 14 s-1 for 2-aminobenzoyl-AGGRNAGQ-N-(2,4-dinitrophenyl)ethylenediamine (pH 8.0, 37°C) [Hemerly 2003]; 14 s-1 for 2-aminobenzoyl-ALGRGAGQ-N-(2,4-dinitrophenyl)ethylenediamine (pH 8.0, 37°C) [Hemerly 2003]; 14 s-1 for 2-aminobenzoyl-AGGRGQGQ-N-(2,4-dinitrophenyl)ethylenediamine (pH 8.0, 37°C) [Hemerly 2003]; 15 s-1 for 2-aminobenzoyl-AGGRGAMQ-N-(2,4-dinitrophenyl)ethylenediamine (pH 8.0, 37°C) [Hemerly 2003]; 15 s-1 for 2-aminobenzoyl-AGGRGAFQ-N-(2,4-dinitrophenyl)ethylenediamine (pH 8.0, 37°C) [Hemerly 2003]; 15 s-1 for 2-aminobenzoyl-AGGREAGQ-N-(2,4-dinitrophenyl)ethylenediamine (pH 8.0, 37°C) [Hemerly 2003]; 15 s-1 for 2-aminobenzoyl-AGGRDAGQ-N-(2,4-dinitrophenyl)ethylenediamine (pH 8.0, 37°C) [Hemerly 2003]; 15 s-1 for 2-aminobenzoyl-AGLRGAGQ-N-(2,4-dinitrophenyl)ethylenediamine (pH 8.0, 37°C) [Hemerly 2003]; 16 s-1 for 2-aminobenzoyl-AGQRGAGQ-N-(2,4-dinitrophenyl)ethylenediamine (pH 8.0, 37°C) [Hemerly 2003]; 16 s-1 for 2-aminobenzoyl-AGGRGHGQ-N-(2,4-dinitrophenyl)ethylenediamine (pH 8.0, 37°C) [Hemerly 2003]; 17 s-1 for 2-aminobenzoyl-AGGRGANQ-N-(2,4-dinitrophenyl)ethylenediamine (pH 8.0, 37°C) [Hemerly 2003]; 17 s-1 for 2-aminobenzoyl-ASGRGAGQ-N-(2,4-dinitrophenyl)ethylenediamine (pH 8.0, 37°C) [Hemerly 2003]; 17 s-1 for 2-aminobenzoyl-AGGRMAGQ-N-(2,4-dinitrophenyl)ethylenediamine (pH 8.0, 37°C) [Hemerly 2003]; 18 s-1 for 2-aminobenzoyl-AGKRGAGQ-N-(2,4-dinitrophenyl)ethylenediamine (pH 8.0, 37°C) [Hemerly 2003]; 19 s-1 for 2-aminobenzoyl-AHGRGAGQ-N-(2,4-dinitrophenyl)ethylenediamine (pH 8.0, 37°C) [Hemerly 2003]; 19 s-1 for 2-aminobenzoyl-AGGRGTGQ-N-(2,4-dinitrophenyl)ethylenediamine (pH 8.0, 37°C) [Hemerly 2003]; 20 s-1 for 2-aminobenzoyl-AGGRGAYQ-N-(2,4-dinitrophenyl)ethylenediamine (pH 8.0, 37°C) [Hemerly 2003]
kcat in Trypanosoma cruzi: 21 s-1 for 2-aminobenzoyl-AGGRSAGQ-N-(2,4-dinitrophenyl)ethylenediamine (pH 8.0, 37°C) [Hemerly 2003]; 23 s-1 for 2-aminobenzoyl-AMGRGAGQ-N-(2,4-dinitrophenyl)ethylenediamine (pH 8.0, 37°C) [Hemerly 2003]; 23 s-1 for 2-aminobenzoyl-AIGRGAGQ-N-(2,4-dinitrophenyl)ethylenediamine (pH 8.0, 37°C) [Hemerly 2003]; 23 s-1 for 2-aminobenzoyl-AGGRGSGQ-N-(2,4-dinitrophenyl)ethylenediamine (pH 8.0, 37°C) [Hemerly 2003]; 23 s-1 for 2-aminobenzoyl-AGGRGYGQ-N-(2,4-dinitrophenyl)ethylenediamine (pH 8.0, 37°C) [Hemerly 2003]; 23 s-1 for 2-aminobenzoyl-AGGRGALQ-N-(2,4-dinitrophenyl)ethylenediamine (pH 8.0, 37°C) [Hemerly 2003]; 24 s-1 for 2-aminobenzoyl-AGGRFAGQ-N-(2,4-dinitrophenyl)ethylenediamine (pH 8.0, 37°C) [Hemerly 2003]; 25 s-1 for 2-aminobenzoyl-AGGRGAHQ-N-(2,4-dinitrophenyl)ethylenediamine (pH 8.0, 37°C) [Hemerly 2003]; 27 s-1 for 2-aminobenzoyl-AGGRGASQ-N-(2,4-dinitrophenyl)ethylenediamine (pH 8.0, 37°C) [Hemerly 2003]; 27 s-1 for 2-aminobenzoyl-AGGRHAGQ-N-(2,4-dinitrophenyl)ethylenediamine (pH 8.0, 37°C) [Hemerly 2003]; 27 s-1 for 2-aminobenzoyl-AGTRGAGQ-N-(2,4-dinitrophenyl)ethylenediamine (pH 8.0, 37°C) [Hemerly 2003]; 29 s-1 for 2-aminobenzoyl-AGGRGIGQ-N-(2,4-dinitrophenyl)ethylenediamine (pH 8.0, 37°C) [Hemerly 2003]; 30 s-1 for 2-aminobenzoyl-ATGRGAGQ-N-(2,4-dinitrophenyl)ethylenediamine (pH 8.0, 37°C) [Hemerly 2003]; 33 s-1 for 2-aminobenzoyl-AGGRGEGQ-N-(2,4-dinitrophenyl)ethylenediamine (pH 8.0, 37°C) [Hemerly 2003]; 36 s-1 for 2-aminobenzoyl-AGGRGFGQ-N-(2,4-dinitrophenyl)ethylenediamine (pH 8.0, 37°C) [Hemerly 2003]; 40 s-1 for 2-aminobenzoyl-AGGRGVGQ-N-(2,4-dinitrophenyl)ethylenediamine (pH 8.0, 37°C) [Hemerly 2003]; 44 s-1 for 2-aminobenzoyl-AGGRGAVQ-N-(2,4-dinitrophenyl)ethylenediamine (pH 8.0, 37°C) [Hemerly 2003]; 46 s-1 for 2-aminobenzoyl-AGGRGAYQ-N-(2,4-dinitrophenyl)ethylenediamine (pH 8.0, 37°C) [Hemerly 2003]; 48 s-1 for 2-aminobenzoyl-AGGRGATQ-N-(2,4-dinitrophenyl)ethylenediamine (pH 8.0, 37°C) [Hemerly 2003]; 53 s-1 for 2-aminobenzoyl-AGGRGVGQ-N-(2,4-dinitrophenyl)ethylenediamine (pH 8.0, 37°C) [Hemerly 2003]; 54 s-1 for 2-aminobenzoyl-AGGRGMGQ-N-(2,4-dinitrophenyl)ethylenediamine (pH 8.0, 37°C) [Hemerly 2003]; 62 s-1 for 2-aminobenzoyl-AGGRGLGQ-N-(2,4-dinitrophenyl)ethylenediamine (pH 8.0, 37°C) [Hemerly 2003]
Source tissue in Trypanosoma cruzi: trypomastigote (enzyme is secreted) [Fernandes 2005]
Subunits in Trypanosoma cruzi: dimer (2 * 80000, SDS-PAGE) [Motta 2012]
Molecular weight in Trypanosoma cruzi: 120000 Da [Coetzer 2008]; 80000 Da (2 * 80000, SDS-PAGE) [Motta 2012]; 120000 Da (PAGE) [Motta 2012]; 189000 Da (gel filtration) [Motta 2012]
pH optimum in Trypanosoma cruzi: 8 [Motta 2012]
pH range in Trypanosoma cruzi: 7 (about 80% of maximum activity) [Motta 2012]
Temperature optimum in Trypanosoma cruzi: 25 °C (optimum temperature for the reactions of amide substrates slightly below) [Hemerly 2003]
Temperature range in Trypanosoma cruzi: 5-37 °C [Hemerly 2003]
Thermal stability in Trypanosoma cruzi: 42 °C (enzyme retains its dimeric structure and is fully active up to 42°C) [Motta 2012]
Cloning in Trypanosoma cruzi: expressed in Escherichia coli [Hemerly 2003]; expression in Escherichia coli [Motta 2012]
Substrates and products in Serratia proteamaculans: Nalpha-benzoyl-DL-arginine-4-nitroanilide + H2O -> Nalpha-benzoyl-DL-arginine + 4-nitroaniline [Khairullin 2009, Mikhailova 2011]; acetyl-L-Leu-L-Leu-L-Arg-4-nitroanilide + H2O -> acetyl-L-Leu-L-Leu-L-Arg + 4-nitroaniline [Mikhailova 2011]; acetyl-L-Leu-L-Lys-L-Arg-4-nitroanilide + H2O -> acetyl-L-Leu-L-Lys-L-Arg + 4-nitroaniline [Mikhailova 2011]; benzoyl-L-Pro-L-Phe-L-Arg-4-nitroanilide + H2O -> benzoyl-L-Pro-L-Phe-L-Arg + 4-nitroaniline [Mikhailova 2011]; Nalpha-benzyloxycarbonyl-L-Ala-L-Ala-L-Arg-4-nitroanilide + H2O -> Nalpha-benzyloxycarbonyl-L-Ala-L-Ala-L-Arg + 4-nitroaniline (poor substrate) [Mikhailova 2011]; Nalpha-benzyloxycarbonyl-L-lysine thiobenzyl ester + H2O -> Nalpha-benzyloxycarbonyl-L-lysine + phenylmethanethiol [Mikhailova 2011]; Nalpha-benzyloxycarbonyl-L-Phe-L-Arg-4-nitroanilide + H2O -> Nalpha-benzyloxycarbonyl-L-Phe-L-Arg + 4-nitroaniline [Mikhailova 2011]; succinyl-Gly-L-Pro-L-Lys-4-nitroanilide + H2O -> succinyl-Gly-L-Pro-L-Lys + 4-nitroaniline (poor substrate) [Mikhailova 2011]; succinyl-L-Ala-L-Ala-L-Pro-L-Lys-4-nitroanilide + H2O -> succinyl-L-Ala-L-Ala-L-Pro-L-Lys + 4-nitroaniline [Mikhailova 2011]; succinyl-L-AlaL-Ala-L-Pro-L-Arg-4-nitroanilide + H2O -> succinyl-L-Ala-L-Ala-L-Pro-L-Arg + 4-nitroaniline [Mikhailova 2011]; acetyl-Leu-Leu-Arg-4-nitroanilide + H2O -> acetyl-Leu-Leu-Arg + 4-nitroaniline [Mikhailova 2012]; Nalpha-benzoyl-DL-Arg-4-nitroanilide + H2O -> Nalpha-benzoyl-DL-Arg + 4-nitroaniline [Mikhailova 2012, Mikhailova 2014]; Nalpha-benzoyl-DL-argininyl-4-nitroanilide + H2O -> Nalpha-benzoyl-DL-arginine + 4-nitroaniline (i.e. BAPNA, substrate of wild-type enzyme PSP, lower activity with truncated enzyme PSP-Chtr) [Ovchinnikova 2018, Mikhailova 2015]; azocasein is a substrate only of truncated enzyme PSP-Chtr, no activity with full-length PSP [Mikhailova 2015]; benzyloxycarbonyl-L-argininyl-L-arginyl-4-nitroanilide + H2O -> Nalpha-benzoyl-L-arginyl-L-arginine + 4-nitroaniline [Mikhailova 2017]; benzyloxycarbonyl-L-lysyl-L-arginyl-4-nitroanilide + H2O -> Nalpha-benzoyl-L-lysyl-L-arginine + 4-nitroaniline [Mikhailova 2017]; Nalpha-benzoyl-DL-argininyl-4-nitroanilide + H2O -> Nalpha-benzoyl-DL-arginine + 4-nitroaniline [Mikhailova 2017]
Metals and ions in Serratia proteamaculans: Ca2+ (in presence of Ca2+, efficiency of hydrolysis of substrates with positively charged P2 residues decreases by an order of magnitude due to the worsening in the substrate binding. In the presence of 50 mM Ca2+, no substrate inhibition is observed in the case of acetyl-L-Leu-L-Lys-L-Arg-4-nitroanilide, and the effect was less pronounced for other substrates) [Mikhailova 2011]; Ca2+ (calcium ions impede the reverse transition to the closed form. The reduction in the thermal stability of PSP in the presence of Ca2+ can be attributed to the destruction of the salt bridges SB2 and SB3 that takes place as Ca2+ binds to the E494 and D460 residues parxadtaking in bridge formation. Calcixadum ions are a destabilizing factor for all PSP mutant variants, overview) [Ovchinnikova 2018]; Ca2+ (required) [Mikhailova 2015]
Inhibitors (-) in Serratia proteamaculans: methanol (incubation in 20% (v/v) methanol (10-20 h, 4°C) results in partial decomposition of the high molecular weight PSP-GroEL complex with precipitation of denatured chaperonin and a small (no more than 10%) loss of PSP activity) [Khairullin 2009]; acetyl-L-Leu-L-Lys-L-Arg-4-nitroanilide [Mikhailova 2011]; benzoyl-L-Pro-L-Phe-L-Arg-4-nitroanilide [Mikhailova 2011]; Nalpha-benzyloxycarbonyl-L-Phe-L-Arg-4-nitroanilide [Mikhailova 2011]; bovine basic pancreatic trypsin inhibitor (substrate Nalpha-benzoyl-DL-Arg-4-nitroanilide, competitive) [Mikhailova 2012]; m-phenanthroline (substrates Nalpha-benzoyl-DL-Arg-4-nitroanilide, acetyl-Leu-Leu-Arg-4-nitroanilide, anticompetitive) [Mikhailova 2012]; o-phenanthroline (substrates Nalpha-benzoyl-DL-Arg-4-nitroanilide, acetyl-Leu-Leu-Arg-4-nitroanilide, anticompetitive) [Mikhailova 2012]; ZnCl2 (substrate Nalpha-benzoyl-DL-Arg-4-nitroanilide, noncompetitive) [Mikhailova 2012]; treatment of enzyme PSP with immobilized trypsin leads to production of a stable truncated enzyme form (PSP-Tr with about 75 kDa) which lacks 22 C-terminal amino acid residues and completely loses enzymatic activity, presumably because of changes in the nearest environment of His652 of the catalytic triad [Mikhailova 2015]
Ki in Serratia proteamaculans: 0.027 mM for benzoyl-L-Pro-L-Phe-L-Arg-4-nitroanilide (pH 8.0, 25°C) [Mikhailova 2011]; 0.045 mM for Nalpha-benzyloxycarbonyl-L-Phe-L-Arg-4-nitroanilide (pH 8.0, 25°C) [Mikhailova 2011]; 0.126 mM for Nalpha-benzyloxycarbonyl-L-Phe-L-Arg-4-nitroanilide (presence of 50 mM Ca2+, pH 8.0, 25°C) [Mikhailova 2011]; 0.19 mM for benzoyl-L-Pro-L-Phe-L-Arg-4-nitroanilide (presence of 50 mM Ca2+, pH 8.0, 25°C) [Mikhailova 2011]; 0.4 mM for acetyl-L-Leu-L-Lys-L-Arg-4-nitroanilide (pH 8.0, 25°C) [Mikhailova 2011]; 0.000035 mM for bovine basic pancreatic trypsin inhibitor (substrate Nalpha-benzoyl-DL-Arg-4-nitroanilide, pH 8.0, 25°C) [Mikhailova 2012]; 0.00735 mM for bovine basic pancreatic trypsin inhibitor (substrate Nalpha-benzoyl-DL-Arg-4-nitroanilide, presence of 50 mM Ca2+, pH 8.0, 25°C) [Mikhailova 2012]; 0.0244 mM for ZnCl2 (substrate Nalpha-benzoyl-DL-Arg-4-nitroanilide, pH 8.0, 25°C) [Mikhailova 2012]; 0.31 mM for m-phenanthroline (substrate Nalpha-benzoyl-DL-Arg-4-nitroanilide, pH 8.0, 25°C) [Mikhailova 2012]; 0.44 mM for m-phenanthroline (substrate acetyl-Leu-Leu-Arg-4-nitroanilide, pH 8.0, 25°C) [Mikhailova 2012]; 0.82 mM for o-phenanthroline (substrate acetyl-Leu-Leu-Arg-4-nitroanilide, pH 8.0, 25°C) [Mikhailova 2012]; 1.59 mM for o-phenanthroline (substrate Nalpha-benzoyl-DL-Arg-4-nitroanilide, pH 8.0, 25°C) [Mikhailova 2012]
KM in Serratia proteamaculans: 0.0226 mM for acetyl-L-Leu-L-Lys-L-Arg-4-nitroanilide (pH 8.0, 25°C) [Mikhailova 2011]; 0.0513 mM for Nalpha-benzyloxycarbonyl-L-Phe-L-Arg-4-nitroanilide (presence of 50 mM Ca2+, pH 8.0, 25°C) [Mikhailova 2011]; 0.058 mM for Nalpha-benzyloxycarbonyl-L-Phe-L-Arg-4-nitroanilide (pH 8.0, 25°C) [Mikhailova 2011]; 0.084 mM for benzoyl-L-Pro-L-Phe-L-Arg-4-nitroanilide (presence of 50 mM Ca2+, pH 8.0, 25°C) [Mikhailova 2011]; 0.09 mM for Nalpha-benzoyl-DL-arginine-4-nitroanilide (pH 8.0, 25°C) [Mikhailova 2011]; 0.096 mM for Nalpha-benzyloxycarbonyl-L-lysine thiobenzyl ester (pH 8.0, 25°C) [Mikhailova 2011]; 0.224 mM for acetyl-L-Leu-L-Leu-L-Arg-4-nitroanilide (pH 8.0, 25°C) [Mikhailova 2011]; 0.265 mM for acetyl-L-Leu-L-Lys-L-Arg-4-nitroanilide (presence of 50 mM Ca2+, pH 8.0, 25°C) [Mikhailova 2011]; 0.302 mM for Nalpha-benzoyl-DL-arginine-4-nitroanilide (presence of 50 mM Ca2+, pH 8.0, 25°C) [Mikhailova 2011]; 0.306 mM for succinyl-L-AlaL-Ala-L-Pro-L-Arg-4-nitroanilide (presence of 50 mM Ca2+, pH 8.0, 25°C) [Mikhailova 2011]; 0.322 mM for Nalpha-benzyloxycarbonyl-L-lysine thiobenzyl ester (presence of 50 mM Ca2+, pH 8.0, 25°C) [Mikhailova 2011]; 0.457 mM for acetyl-L-Leu-L-Leu-L-Arg-4-nitroanilide (presence of 50 mM Ca2+, pH 8.0, 25°C) [Mikhailova 2011]; 0.54 mM for benzoyl-L-Pro-L-Phe-L-Arg-4-nitroanilide (pH 8.0, 25°C) [Mikhailova 2011]; 1.05 mM for succinyl-L-AlaL-Ala-L-Pro-L-Arg-4-nitroanilide (pH 8.0, 25°C) [Mikhailova 2011]; 2.2 mM for succinyl-L-Ala-L-Ala-L-Pro-L-Lys-4-nitroanilide (presence of 50 mM Ca2+, pH 8.0, 25°C) [Mikhailova 2011]; Michaelis-Menten kinetics of wild-type and mutant enzymes, overview [Mikhailova 2017]; 0.0028 mM for benzyloxycarbonyl-L-argininyl-L-arginyl-4-nitroanilide (recombinant mutant E125A, pH 8.0, 25°C) [Mikhailova 2017]; 0.00473 mM for benzyloxycarbonyl-L-argininyl-L-arginyl-4-nitroanilide (recombinant wild-type enzyme, pH 8.0, 25°C) [Mikhailova 2017]; 0.00552 mM for benzyloxycarbonyl-L-lysyl-L-arginyl-4-nitroanilide (recombinant mutant D647A, pH 8.0, 25°C) [Mikhailova 2017]; 0.00861 mM for benzyloxycarbonyl-L-lysyl-L-arginyl-4-nitroanilide (recombinant mutant D649A, pH 8.0, 25°C) [Mikhailova 2017]; 0.00864 mM for benzyloxycarbonyl-L-argininyl-L-arginyl-4-nitroanilide (recombinant mutant D647A, pH 8.0, 25°C) [Mikhailova 2017]; 0.00954 mM for benzyloxycarbonyl-L-argininyl-L-arginyl-4-nitroanilide (recombinant mutant K660A, pH 8.0, 25°C) [Mikhailova 2017]; 0.0106 mM for benzyloxycarbonyl-L-argininyl-L-arginyl-4-nitroanilide (recombinant mutant D649A, pH 8.0, 25°C) [Mikhailova 2017]
KM in Serratia proteamaculans: 0.01086 mM for benzyloxycarbonyl-L-lysyl-L-arginyl-4-nitroanilide (recombinant mutant K660A, pH 8.0, 25°C) [Mikhailova 2017]; 0.0172 mM for benzyloxycarbonyl-L-lysyl-L-arginyl-4-nitroanilide (recombinant mutant E125A, pH 8.0, 25°C) [Mikhailova 2017]; 0.0194 mM for benzyloxycarbonyl-L-lysyl-L-arginyl-4-nitroanilide (recombinant wild-type enzyme, pH 8.0, 25°C) [Mikhailova 2017]; 0.0279 mM for Nalpha-benzoyl-DL-argininyl-4-nitroanilide (recombinant mutant D649A, pH 8.0, 25°C) [Mikhailova 2017]; 0.0316 mM for Nalpha-benzoyl-DL-argininyl-4-nitroanilide (recombinant mutant D647A, pH 8.0, 25°C) [Mikhailova 2017]; 0.0317 mM for benzyloxycarbonyl-L-argininyl-L-arginyl-4-nitroanilide (recombinant mutant K655A, pH 8.0, 25°C) [Mikhailova 2017]; 0.046 mM for Nalpha-benzoyl-DL-argininyl-4-nitroanilide (recombinant mutant E125A, pH 8.0, 25°C) [Mikhailova 2017]; 0.0708 mM for Nalpha-benzoyl-DL-argininyl-4-nitroanilide (recombinant mutant K660A, pH 8.0, 25°C) [Mikhailova 2017]; 0.0836 mM for Nalpha-benzoyl-DL-argininyl-4-nitroanilide (recombinant wild-type enzyme, pH 8.0, 25°C) [Mikhailova 2017]; 0.143 mM for benzyloxycarbonyl-L-lysyl-L-arginyl-4-nitroanilide (recombinant mutant K655A, pH 8.0, 25°C) [Mikhailova 2017]; 0.51 mM for Nalpha-benzoyl-DL-argininyl-4-nitroanilide (recombinant mutant K655A, pH 8.0, 25°C) [Mikhailova 2017]
kcat in Serratia proteamaculans: 0.5 s-1 for succinyl-L-AlaL-Ala-L-Pro-L-Arg-4-nitroanilide (pH 8.0, 25°C) [Mikhailova 2011]; 1 s-1 for succinyl-L-Ala-L-Ala-L-Pro-L-Lys-4-nitroanilide (presence of 50 mM Ca2+, pH 8.0, 25°C) [Mikhailova 2011]; 1.2 s-1 for succinyl-L-AlaL-Ala-L-Pro-L-Arg-4-nitroanilide (presence of 50 mM Ca2+, pH 8.0, 25°C) [Mikhailova 2011]; 2-8 s-1 for Nalpha-benzyloxycarbonyl-L-Phe-L-Arg-4-nitroanilide (pH 8.0, 25°C) [Mikhailova 2011]; 7.6 s-1 for acetyl-L-Leu-L-Leu-L-Arg-4-nitroanilide (pH 8.0, 25°C) [Mikhailova 2011]; 13.9 s-1 for acetyl-L-Leu-L-Leu-L-Arg-4-nitroanilide (presence of 50 mM Ca2+, pH 8.0, 25°C) [Mikhailova 2011]; 14.5 s-1 for Nalpha-benzoyl-DL-arginine-4-nitroanilide (pH 8.0, 25°C) [Mikhailova 2011]; 21.2 s-1 for benzoyl-L-Pro-L-Phe-L-Arg-4-nitroanilide (presence of 50 mM Ca2+, pH 8.0, 25°C) [Mikhailova 2011]; 24.3 s-1 for acetyl-L-Leu-L-Lys-L-Arg-4-nitroanilide (pH 8.0, 25°C) [Mikhailova 2011]; 32 s-1 for acetyl-L-Leu-L-Lys-L-Arg-4-nitroanilide (presence of 50 mM Ca2+, pH 8.0, 25°C) [Mikhailova 2011]; 35.2 s-1 for Nalpha-benzyloxycarbonyl-L-Phe-L-Arg-4-nitroanilide (presence of 50 mM Ca2+, pH 8.0, 25°C) [Mikhailova 2011]; 37.7 s-1 for Nalpha-benzoyl-DL-arginine-4-nitroanilide (presence of 50 mM Ca2+, pH 8.0, 25°C) [Mikhailova 2011]; 53.8 s-1 for Nalpha-benzyloxycarbonyl-L-lysine thiobenzyl ester (presence of 50 mM Ca2+, pH 8.0, 25°C) [Mikhailova 2011]; 55.5 s-1 for Nalpha-benzyloxycarbonyl-L-lysine thiobenzyl ester (pH 8.0, 25°C) [Mikhailova 2011]; 201.7 s-1 for benzoyl-L-Pro-L-Phe-L-Arg-4-nitroanilide (pH 8.0, 25°C) [Mikhailova 2011]; 4.73 s-1 for Nalpha-benzoyl-DL-argininyl-4-nitroanilide (recombinant mutant K655A, pH 8.0, 25°C) [Mikhailova 2017]; 6.27 s-1 for Nalpha-benzoyl-DL-argininyl-4-nitroanilide (recombinant mutant K660A, pH 8.0, 25°C) [Mikhailova 2017]; 6.5 s-1 for Nalpha-benzoyl-DL-argininyl-4-nitroanilide (recombinant mutant D647A, pH 8.0, 25°C) [Mikhailova 2017]; 11.31 s-1 for benzyloxycarbonyl-L-argininyl-L-arginyl-4-nitroanilide (recombinant mutant K655A, pH 8.0, 25°C) [Mikhailova 2017]; 14.35 s-1 for Nalpha-benzoyl-DL-argininyl-4-nitroanilide (recombinant wild-type enzyme, pH 8.0, 25°C) [Mikhailova 2017]; 16.8 s-1 for Nalpha-benzoyl-DL-argininyl-4-nitroanilide (recombinant mutant D649A, pH 8.0, 25°C) [Mikhailova 2017]; 24.05 s-1 for benzyloxycarbonyl-L-argininyl-L-arginyl-4-nitroanilide (recombinant mutant K660A, pH 8.0, 25°C) [Mikhailova 2017]; 25.23 s-1 for benzyloxycarbonyl-L-lysyl-L-arginyl-4-nitroanilide (recombinant mutant D647A, pH 8.0, 25°C) [Mikhailova 2017]
kcat in Serratia proteamaculans: 27.35 s-1 for benzyloxycarbonyl-L-lysyl-L-arginyl-4-nitroanilide (recombinant mutant K655A, pH 8.0, 25°C) [Mikhailova 2017]; 29.97 s-1 for benzyloxycarbonyl-L-lysyl-L-arginyl-4-nitroanilide (recombinant mutant K660A, pH 8.0, 25°C) [Mikhailova 2017]; 30.84 s-1 for benzyloxycarbonyl-L-argininyl-L-arginyl-4-nitroanilide (recombinant mutant D647A, pH 8.0, 25°C) [Mikhailova 2017]; 32.36 s-1 for benzyloxycarbonyl-L-argininyl-L-arginyl-4-nitroanilide (recombinant mutant D649A, pH 8.0, 25°C) [Mikhailova 2017]; 33.975 s-1 for benzyloxycarbonyl-L-argininyl-L-arginyl-4-nitroanilide (recombinant wild-type enzyme, pH 8.0, 25°C) [Mikhailova 2017]; 45.37 s-1 for benzyloxycarbonyl-L-argininyl-L-arginyl-4-nitroanilide (recombinant mutant E125A, pH 8.0, 25°C) [Mikhailova 2017]; 51.22 s-1 for benzyloxycarbonyl-L-lysyl-L-arginyl-4-nitroanilide (recombinant mutant D649A, pH 8.0, 25°C) [Mikhailova 2017]; 52.34 s-1 for benzyloxycarbonyl-L-lysyl-L-arginyl-4-nitroanilide (recombinant wild-type enzyme, pH 8.0, 25°C) [Mikhailova 2017]; 63.71 s-1 for Nalpha-benzoyl-DL-argininyl-4-nitroanilide (recombinant mutant E125A, pH 8.0, 25°C) [Mikhailova 2017]; 85.55 s-1 for benzyloxycarbonyl-L-lysyl-L-arginyl-4-nitroanilide (recombinant mutant E125A, pH 8.0, 25°C) [Mikhailova 2017]

Enzyme: EC 3.4.21.83: Oligopeptidase B.
Names used in Trypanosoma cruzi: Tc-OP [Hemerly 2003]; oligopeptidase B [Coetzer 2008]; Opd B [Coetzer 2008]; Tc 120 [Coetzer 2008]; OPBTc [Motta 2012]
Protein in Serratia proteamaculans: opdB (B3VI58) [Khairullin 2009, Mikhailova 2012, Mikhailova 2014, Mikhailova 2017]; studied in [Mikhailova 2011]; A8GHH5 [Ovchinnikova 2018, Mikhailova 2015]

References:
[Hemerly 2003] Hemerly, J.P.; Oliveira, V.; Del Nery, E.; Morty, R.E.; Andrews, N.W.; Juliano, M.A.; Juliano, L. Subsite specificity (S3, S2, S1', S2' and S3') of oligopeptidase B from Trypanosoma cruzi and Trypanosoma brucei using fluorescent quenched peptides: comparative study and identification of specific carboxypeptidase activity (2003), Biochem. J., 373, 933-939.
[Fernandes 2005] Fernandes, L.C.; Bastos, I.M.; Lauria-Pires, L.; Rosa, A.C.; Teixeira, A.R.; Grellier, P.; Schrevel, J.; Santana, J.M. Specific human antibodies do not inhibit Trypanosoma cruzi oligopeptidase B and cathepsin B, and immunoglobulin G enhances the activity of trypomastigote-secreted oligopeptidase B (2005), Microbes Infect., 7, 375-384.
[Coetzer 2008] Coetzer, T.H.; Goldring, J.P.; Huson, L.E. Oligopeptidase B: a processing peptidase involved in pathogenesis (2008), Biochimie, 90, 336-344.
[Khairullin 2009] Khairullin, R.F.; Mikhailova, A.G.; Sebyakina, T.Y.; Lubenets, N.L.; Ziganshin, R.H.; Demidyuk, I.V.; Gromova, T.Y.; Kostrov, S.V.; Rumsh, L.D. Oligopeptidase B from Serratia proteamaculans. I. Determination of primary structure, isolation, and purification of wild-type and recombinant enzyme variants (2009), Biochemistry (Moscow), 74, 1164-1172.
[Mikhailova 2011] Mikhailova, A.G.; Khairullin, R.F.; Demidyuk, I.V.; Gromova, T.Y.; Kostrov, S.V.; Rumsh, L.D. Oligopeptidase B from Serratia proteamaculans. II. Enzymatic characteristics: substrate analysis, influence of calcium ions, pH and temperature dependences (2011), Biochemistry (Moscow), 76, 480-490.
[Mikhailova 2012] Mikhailova, A.G.; Khairullin, R.F.; Kolomijtseva, G.Y.; Rumsh, L.D. Oligopeptidase B from Serratia proteamaculans. III. Inhibition analysis. Specific interactions with metalloproteinase inhibitors (2012), Biochemistry (Moscow), 77, 300-306.
[Motta 2012] Motta, F.; Bastos, I.; Faudry, E.; Ebel, C.; Lima, M.; Neves, D.; Ragno, M.; Barbosa, J.; de Freitas, S.; Santana, J. The Trypanosoma cruzi virulence factor oligopeptidase B (OPBTc) assembles into an active and stable dimer (2012), PLoS ONE, 7, e30431.
[Mikhailova 2014] Mikhailova, A.G.; Khairullin, R.F.; Demidyuk, I.V.; Kostrov, S.V.; Grinberg, N.V.; Burova, T.V.; Grinberg, V.Y.; Rumsh, L.D. Cloning, sequencing, expression, and characterization of thermostability of oligopeptidase B from Serratia proteamaculans, a novel psychrophilic protease (2014), Protein Expr. Purif., 93, 63-76.
[Ovchinnikova 2018] Ovchinnikova, M.V.; Mikhailova, A.G.; Karlinsky, D.M.; Gorlenko, V.A.; Rumsh, L.D. Reversible cyclic thermal inactivation of oligopeptidase B from Serratia proteamaculans (2018), Acta Naturae, 10, 65-70 .
[Mikhailova 2015] Mikhailova, A.G.; Nekrasov, A.N.; Zinchenko, A.A.; Rakitina, T.V.; Korzhenevsky, D.A.; Lipkin, A.V.; Razguljaeva, O.A.; Ovchinnikova, M.V.; Gorlenko, V.A.; Rumsh, L.D. Truncated variants of Serratia proteamaculans oligopeptidase B having different activities (2015), Biochemistry (Moscow), 80, 1331-1343 .
[Mikhailova 2017] Mikhailova, A.G.; Rakitina, T.V.; Timofeev, V.I.; Karlinsky, D.M.; Korzhenevskiy, D.A.; Agapova, Y.K.; Vlaskina, A.V.; Ovchinnikova, M.V.; Gorlenko, V.A.; Rumsh, L.D. Activity modulation of the oligopeptidase B from Serratia proteamaculans by site-directed mutagenesis of amino acid residues surrounding catalytic triad histidine (2017), Biochimie, 139, 125-136 .